Nitazoxanide Drug Metabolism Action Pathway (PW144627)

Organism: Homo sapiens
Category: Drug Action

Compounds and other labels in the diagram:
Nitazoxanide